Organism: Homo sapiens
Source: DisGeNet, disease

Members (3):
- CRH, MEF2C, TRH

Category: Stereotypic Movement Disorder